cinnamaldehyde
Gallus gallus, Comparative Toxicogenomics Database, MeSH C012843

Cinnamaldehyde results in decreased expression of mRNA:
- BUB3, CBX3, DDX1, FOS, NUBP2, PDE6C, PRSS2, SLC15A1, UGT8 (PMID 20008804)

Cinnamaldehyde results in increased expression of mRNA:
- CORO7, CTDP1, HBB, HES1, MHCY4, MYH9, SURF4 (PMID 20008804)
